Aryl hydrocarbon receptor（AhR）activation leads to Activation of PPARγ
Key event relationship 3821, AOP-Wiki
Upstream event: Aryl hydrocarbon receptor（AhR）activation
Downstream event: Activation of PPARγ

Part of:
- Binding and activation of AhR/PPARγ lead to lipid metabolism disorders (AOP 646)